Caption: Sagittal view of subcortical pathways to and from the VIII cranial nerve. Whilst the auditory pathway ascending from the cochlear nucleus is relatively well established (), pathways to and from vestibular nuclei remain under investigation (; ). Projections to vestibular cortex via the thalamus have been investigated in humans through clinical observation and lesion studies (; ; ). Vestibular nuclei also project down the spine (not shown). © Portions of this figure were adapted from illustrations by Patrick J. Lynch, http://patricklynch.net/. Creative Commons 2.5 license.
Paper: Weak Vestibular Response in Persistent Developmental Stuttering. Max Gattie, et al. Front Integr Neurosci. 2021;15:662127. PMC8477904, F14
Pathway figure: Weak Vestibular Response in Persistent Developmental Stuttering
